Mannosyl-oligosaccharide glucosidase (gene MOGS, UniProt Q13724, HMDBP11831); also called Processing A-glucosidase I

Organism: Homo sapiens
EC: 3.2.1.106
Specific function: Cleaves the distal alpha 1,2-linked glucose residue from the Glc(3)Man(9)GlcNAc(2) oligosaccharide precursor in a highly specific manner.

Reactions
reaction R05979 (experimental data)

Associated metabolites
Water; D-Glucose

Pathways
N-Glycan biosynthesis (map00510); N-glycan degradation; Protein processing in endoplasmic reticulum (map04141)

Gene Ontology
Biological process: protein N-linked glycosylation via asparagine; protein folding; oligosaccharide metabolic process; post-translational protein modification
Cellular component: integral to membrane; endoplasmic reticulum membrane
Molecular function: glucosidase activity; mannosyl-oligosaccharide glucosidase activity